TRPC5
Organism: Homo sapiens
Identifier: Q9UL62
Protein name: Short transient receptor potential channel 5

Regulation collected from pathway and interaction resources:
TRPC1 (Short transient receptor potential channel 1) activates TRPC5 [HPRD, Lit-BM-17, TRIP; PMID 11301024, 12032305, 12857742, 12377790, 16270640, 18356201, 21968068]
CABP1 (Calcium-binding protein 1) inhibits TRPC5 [TRIP; PMID 15895247]
CALM1 (Calmodulin-1) acts on TRPC5 [CellTalkDB, Fantom5, iTALK; PMID 15987684]
CALM2 (Calmodulin-2) acts on TRPC5 [CellTalkDB, Fantom5, iTALK; PMID 15987684]
CALM3 (Calmodulin-3) acts on TRPC5 [CellTalkDB, Fantom5, iTALK; PMID 15987684]
NCS1 (Neuronal calcium sensor 1) activates TRPC5 [TRIP; PMID 16469785]
PRKACA (cAMP-dependent protein kinase catalytic subunit alpha) inhibits TRPC5 [PhosphoSite, SIGNOR; PMID 21734191]
SESTD1 (SEC14 domain and spectrin repeat-containing protein 1) activates TRPC5 [TRIP; PMID 20164195]
Signalling regulators without a cited paper, each inhibits TRPC5: MYLK [Wang]
Phosphorylation at Ser794 by PRKACA [PhosphoSite, SIGNOR; PMID 21734191]
Phosphorylation at Ser796 by PRKACA [PhosphoSite]
Binding partners, no direction known: MX1 [HPRD, SPIKE, TRIP; PMID 15757897, 17145710]; STMN2 [HPRD, TRIP; PMID 12858178]; STMN3 [Lit-BM-17, TRIP; PMID 12858178]; TRPC4 [HPRD, Lit-BM-17, TRIP; PMID 12032305, 12377790, 16270640]; TRPC5 [HINT, HPRD; PMID 12032305, 33230284, 33683200, 35821012, 37137991]

Intercellular roles and location: intracellular, ion channel, peripheral, plasma membrane, receptor, transmembrane, transporter